TGFB1 (Homo sapiens): relations recorded in Comparative Toxicogenomics Database (part 4 of 4)
This database curates links between chemicals and genes. Its gene-to-gene pairs are inferred by rule, often only because both genes are linked to the same chemical, so the cited papers may not show a direct effect.

TGFB1 controls expression of ZNF365 [PMID 30165855]; ZNF385B [PMID 30165855]; ZNF385C [PMID 30165855]; ZNF395 [PMID 30165855]; ZNF397 [PMID 30165855]; ZNF467 [PMID 30165855]; ZNF469 [PMID 30165855]; ZNF488 [PMID 30165855]; ZNF524 [PMID 30165855]; ZNF532 [PMID 30165855]; ZNF569 [PMID 30165855]; ZNF620 [PMID 30165855]; ZNF697 [PMID 30165855]; ZNF703 [PMID 30165855]; ZNF704 [PMID 30165855]; ZNF750 [PMID 30165855]; ZNF774 [PMID 30165855]; ZNF853 [PMID 30165855]; ZSCAN16 [PMID 30165855]; ZSCAN31 [PMID 30165855]; ZSWIM4 [PMID 30165855]; ZYX [PMID 20864298].
TGFB1 controls production of 17beta-estradiol [PMID 18635743]; ATP [PMID 35366062]; Ca ++ [PMID 15703175]; glutathione [PMID 11260395, 14732287, 34769192]; malonaldehyde [PMID 30365941]; progesterone [PMID 18511507]; protoporphyrinogen [PMID 11248690]; reactive oxygen species [PMID 11710721, 14732287, 16242776, 21251946, 22129737, 30365941 and 2 more].
TGFB1 has its expression controlled by ABCB4; AGT [PMID 19969051]; ALPK1 [PMID 27542954]; APP; C3; CMA1 [PMID 19969051]; CSF2; CTNNAL1 [PMID 29791759]; CYBA [PMID 23325087]; ESRRA [PMID 35069845]; HMGB1; HRC [PMID 33309619]; ICAM1; IL1B; IL5; IL6; INS [PMID 33476690]; ITGAV [PMID 31932644]; KL [PMID 35123992]; MEG3 [PMID 33547861, 33895847, 35006638]; MIR26A1 [PMID 30402207]; NFE2L2 [PMID 22493042, 32097614]; NOX4 [PMID 23325087]; PML [PMID 32240679]; PPARG [PMID 32917723].
TGFB1 has its expression controlled by RNF4 [PMID 32240679]; S100B; SHH [PMID 33070227]; SOD2 [PMID 11050244]; SP1; TAC1; TF [PMID 33476690]; TNC [PMID 34463846]; TNF [PMID 18434080, 23396138]; UBE2I [PMID 32240679].
TGFB1 has its state changed by A1CF [PMID 23263486, 27542954]; ABCB1 [PMID 7780149, 8157359, 15112361, 19268487, 20372086]; ABCC2 [PMID 11216681, 15744755, 29681089]; ABCC4 [PMID 15454390, 27542954]; ADA [PMID 10947063, 19268487]; ADCYAP1 [PMID 16403803, 19926922]; ADCYAP1R1 [PMID 16403803, 19926922]; ADIPOQ [PMID 16403803, 19081562]; AGL [PMID 17199790, 24700805]; AGT [PMID 19268487]; AGTR1 [PMID 11216681, 15744755, 26599707]; AHR [PMID 8738555, 17199790]; AKR1C3 [PMID 16403803, 19010312, 19268487, 19442656, 20036328, 21910479]; AKR1C4 [PMID 16403803, 21570127]; AKR7A2 [PMID 19268487, 21910479]; ALB [PMID 19268487, 25421967]; ALDH16A1 [PMID 21983786, 27542954]; ALDH1A1 [PMID 17098229, 27793605]; ALDH1A2 [PMID 10862743, 12547725, 16166285, 16368932, 16818722, 16982809 and 4 more]; ALDH1A3 [PMID 16207763, 16836633, 17098229, 17473173, 17526768, 18831967 and 1 more]; ALPK1 [PMID 27542954]; APP [PMID 11216681, 15744755, 19268487, 22886847, 33971107]; ARF6 [PMID 10931844, 19268487]; ATXN2 [PMID 23263486, 27542954]; B3GNT4 [PMID 23263486, 27542954].
TGFB1 has its state changed by BAZ1B [PMID 23263486, 27542954]; BICD1 [PMID 11216681, 15744755, 31846791]; BIN1 [PMID 19268487, 20372086]; BMP15 [PMID 16403803, 22366471]; BMP2 [PMID 16403803, 20639315, 23313114]; BMP7 [PMID 20696222]; C5 [PMID 10947063, 19268487]; CAT [PMID 11216681, 15744755, 19268487, 30477822]; CDH13 [PMID 11216681, 15744755, 30476760]; CFTR [PMID 19268487, 20372086]; CGA [PMID 16403803, 19501113, 20378682, 20926582, 22451503]; CGB3 [PMID 8263139, 16085667, 16403803, 18191855, 18832102, 19368227 and 13 more]; CGB5 [PMID 8263139, 16085667, 16403803, 18191855, 18832102, 19368227 and 13 more]; CGB8 [PMID 8263139, 16085667, 16403803, 18191855, 18832102, 19368227 and 13 more]; COMT [PMID 15288375, 16403803]; CRH [PMID 16403803, 17170093]; CX3CL1 [PMID 16403803, 18292196]; CYBA [PMID 10720412, 14871555, 19268487, 20523355]; CYBB [PMID 19268487]; CYP11A1 [PMID 11502818, 15819722, 16403803]; CYP19A1 [PMID 9435150, 16024248, 16030167, 16054388, 16403803, 16569475 and 4 more]; CYP1A1 [PMID 11216681, 15744755, 16403803, 29627601, 29681089, 31374317]; CYP1A2 [PMID 11216681, 15744755, 29681089]; CYP26A1 [PMID 17098229, 18059332]; CYP26B1 [PMID 17098229, 29379198].
TGFB1 has its state changed by CYP2B6 [PMID 11216681, 15744755, 29681089]; CYP2C19 [PMID 9714305, 11216681, 15744755, 16403803, 29681089]; CYP2D6 [PMID 11216681, 15744755, 29681089]; DCXR [PMID 19268487, 28595002]; DEK [PMID 17199790, 28558019]; EP300 [PMID 19268487, 25440059]; ERCC6 [PMID 19268487, 25440059]; ESR1 [PMID 16061840, 16403803, 17199790, 18354059, 19268487, 23000059 and 1 more]; ESRRA [PMID 16403803, 20351196]; F2 [PMID 2125206, 8968517, 16403803, 22207716]; F2R [PMID 16403803, 22207716]; F2RL3 [PMID 16403803, 22207716]; FAM66C [PMID 17199790, 34418280]; FGF21 [PMID 15902306, 17199790]; FGF8 [PMID 16403803]; FGF9 [PMID 16403803, 22798350, 22872763]; FLOT1 [PMID 22669515, 29113749]; FLOT2 [PMID 22669515, 29113749]; FMR1 [PMID 19268487, 27385396]; FSHB [PMID 8263139, 16403803, 17028438, 17099214, 17656051, 18325989 and 23 more]; G3BP1 [PMID 17199790, 35945655]; GCLC [PMID 18556457, 26138014]; GDF9 [PMID 16403803, 22366471]; GEMIN4 [PMID 11216681, 15744755]; GNRH1 [PMID 16403803, 19261682].
TGFB1 has its state changed by GRB14 [PMID 11216681, 15744755, 27281273]; GSTA1 [PMID 16403803, 23650189]; GSTA3 [PMID 16403803, 18426392, 23650189]; GSTP1 [PMID 11216681, 15744755, 22228263, 24117884, 30477822]; GSTT1 [PMID 23747713, 27542954]; HCAR2 [PMID 16386710, 17098229]; HCAR3 [PMID 16386710, 17098229]; HLF [PMID 23263486, 27542954]; HMOX1 [PMID 15821039, 16959961, 17098229, 18178725, 19268487, 21660147]; HNF1B [PMID 17199790, 32623698]; HNF4G [PMID 23263486, 27542954]; HRAS [PMID 11313892, 19268487]; HSD17B1 [PMID 16054388, 16403803, 18855374]; HSD17B12 [PMID 16166196, 16403803, 17280614, 17641292]; HSD17B2 [PMID 16054388, 16403803]; HSD17B4 [PMID 16054388, 16403803]; HSD17B7 [PMID 16054388, 16403803]; HSD3B1 [PMID 16054388, 16403803]; HSPA5 [PMID 33241020]; IGF1 [PMID 16403803, 17199790, 17656051, 19081562, 19268487, 21239528 and 8 more]; IGF1R [PMID 23263486, 27542954]; IGF2 [PMID 16403803, 24055520]; IL1B [PMID 16354686, 19268487, 21211511]; IL1F10 [PMID 11216681, 15744755, 31846791]; IL1RN [PMID 11216681, 15744755, 31846791].
TGFB1 has its state changed by IL5 [PMID 19268487]; IL6 [PMID 11216681, 15744755, 25133672, 26911440]; INHBB [PMID 23263486, 27542954]; INS [PMID 3511099, 7956951, 8725009, 8895337, 9589670, 11162573 and 20 more]; KAT2A [PMID 19268487, 25440059]; KAT2B [PMID 19268487, 25440059]; KCND2 [PMID 17199790, 34418280]; KCNQ1 [PMID 11216681, 15744755, 27281273]; LEP [PMID 11342529, 16403803, 19268487, 19849856]; LEPR [PMID 16403803, 19849856]; LHB [PMID 8263139, 16403803, 16740971, 17154301, 19394185, 19617652 and 9 more]; LPL [PMID 17199790, 20628023]; MAF [PMID 23263486, 27542954]; MIR149 [PMID 11216681, 15744755, 34331613]; MIR23B [PMID 17199790, 34418280]; MPO [PMID 19268487, 26867495]; NAMPT [PMID 16403803, 23315983]; NAT2 [PMID 11216681, 15744755, 17199790, 29681089]; NFAT5 [PMID 23263486, 27542954]; NOG [PMID 16403803, 20639315]; NOS3 [PMID 12489993, 12692005, 16716906, 19011239, 19268487, 19696404]; NOX4 [PMID 19268487, 26535918]; NR0B2 [PMID 17199790, 22062806]; NR1I2 [PMID 17199790, 24204015, 26616219]; NR5A1 [PMID 16403803, 20045459].
TGFB1 has its state changed by NUPR1 [PMID 16822955, 17199790]; PAEP [PMID 15852231, 16403803]; PAPPA [PMID 16403803, 20130263]; PDHA1 [PMID 19268487, 21846590]; PKM [PMID 14673156, 17199790, 19268487, 22574221]; POMC [PMID 16403803, 19489000, 21332028]; PON1 [PMID 23747713, 27542954]; PON2 [PMID 16185677, 17199790]; POR [PMID 19268487, 21215309]; PPARA [PMID 17199790, 20404010]; PPARG [PMID 17098229, 17199790, 32623698]; PRKAA2 [PMID 11216681, 15744755, 29753072]; PRKAG2 [PMID 23263486, 27542954]; PRKCA [PMID 10651808, 19268487]; PRKCB [PMID 10651808, 19268487]; PRL [PMID 2943108, 12650681, 16403803]; PSEN1 [PMID 11216681, 15744755, 33971107]; PTGDS [PMID 16386710, 17098229]; PTGS1 [PMID 16386710, 17098229]; PTPRD [PMID 11216681, 15744755, 27281273]; RAD50 [PMID 16403803, 21520325]; RBP4 [PMID 17199790, 31228551]; RDH10 [PMID 16982809, 17098229]; RETN [PMID 14671216, 17199790]; RNASEL [PMID 17199790, 24651439].
TGFB1 has its state changed by RPS6KB1 [PMID 19268487]; SDR16C5 [PMID 17098229, 27793605]; SELENOH [PMID 17389926, 19268487]; SFMBT1 [PMID 23263486, 27542954]; SGK2 [PMID 17199790, 24204015]; SLC22A1 [PMID 7780149, 8157359, 24947867]; SLC22A11 [PMID 19643159, 20696222]; SLC22A12 [PMID 14694169, 20639259, 21272127, 21449597, 27542954, 33007874]; SLC22A6 [PMID 12472777, 19643159, 20696222, 27542954]; SLC22A8 [PMID 19643159, 20696222]; SLC25A14 [PMID 19268487, 20600837]; SLC2A1 [PMID 17199790, 21265952, 23615963]; SLC2A9 [PMID 18327256, 18327257, 22132990, 27542954]; SLC39A8 [PMID 18556457, 26138014]; SLC5A1 [PMID 17199790, 23927891]; SLCO1A2 [PMID 7780149, 8157359, 24947867]; SLCO1B1 [PMID 7780149, 8157359, 11216681, 15744755, 24947867, 29681089]; SLCO1B3 [PMID 7780149, 8157359, 11216681, 15744755, 24947867, 29681089]; SLCO2A1 [PMID 7780149, 8157359, 24947867]; SLCO2B1 [PMID 7780149, 8157359, 24947867]; SLCO5A1 [PMID 7780149, 8157359, 24947867]; SMAD2 [PMID 9215638, 9335507, 9856985, 10757800, 11739411, 16403803]; SMAD3 [PMID 9215638, 9335507, 9856985, 10757800, 11739411, 16403803]; SOD1 [PMID 11756504, 12489993, 15364863, 15829915, 16008523, 19268487 and 3 more]; SOD2 [PMID 11216681, 11283936, 11297530, 12489993, 12600921, 15744755 and 9 more].
TGFB1 has its state changed by SP1 [PMID 18556457, 26138014]; STC1 [PMID 23263486, 27542954]; SULT1E1 [PMID 16403803]; TAB2 [PMID 11216681, 15744755]; TBC1D1 [PMID 18931681, 30625377, 37271273]; TF [PMID 1375080, 8968517]; TMEM171 [PMID 23263486, 27542954]; TNF [PMID 7956951, 11121130, 16030167, 16403803, 16891052, 17199790 and 6 more]; TRIM46 [PMID 23263486, 27542954]; TRPV1 [PMID 11216681, 15744755, 26599707]; UBE2E2 [PMID 11216681, 15744755, 27281273]; UBE2Q2 [PMID 23263486, 27542954]; UCP2 [PMID 19268487, 25440059]; UOX [PMID 16313266, 27542954]; VEGFA [PMID 23263486, 27542954]; VIP [PMID 16403803, 19926922]; VPS26A [PMID 11216681, 15744755, 27281273]; XDH [PMID 9091892, 19158351, 19268487, 19555678, 22036979, 27542954]; XPC [PMID 11216681, 15744755, 26655675]; YWHAZ [PMID 17199790, 35945655].
TGFB1 is affected by (+)-schisandrin B [PMID 31697999]; (20S)-ginsenoside Rg3 [PMID 24793912]; (R)-amygdalin [PMID 36457260]; 1,1-bis(2-aminoethyl)-2-hydroxy-3-oxotriazane [PMID 12798441]; 1-(5-Isoquinolinesulfonyl)-2-Methylpiperazine [PMID 8940178]; 1-Hydroxypyrene [PMID 30951957]; 1-methyl-4-phenyl-1,2,3,6-tetrahydropyridine [PMID 35007524]; 1-naphthyl isothiocyanate [PMID 21037076]; 1-stearoyl-2-arachidonoyl-sn-glycerol [PMID 27936102]; 15-deoxy-delta(12,14)-prostaglandin J2 [PMID 19429239]; 17beta-estradiol [PMID 8390853, 11498938, 12469912, 16403803, 19264808, 19453300 and 5 more]; 2,2',4,4'-Tetrabromodiphenyl ether [PMID 31675489]; 2,3,7,8-tetrachlorodibenzodioxine [PMID 2260090, 9787404, 14708085, 17003102, 20067830, 21570461 and 6 more]; 2,4,6-tribromophenol [PMID 31675489]; 2,4-dibromophenyl 2,4,6-tribromophenyl ether [PMID 31675489]; 2,6-di-tert-butyl-4-methylphenol [PMID 16757516]; 2-(2-amino-3-methoxyphenyl)chromen-4-one [PMID 11576339, 16361081, 25358858, 26054450, 30292839, 35142421]; 2-trans,6-trans,10-trans-geranylgeranyl diphosphate [PMID 15298857]; 20-HETE [PMID 36368619]; 24,25-Dihydroxyvitamin D [PMID 27936102]; 3,3',5,5'-tetrabromobisphenol A [PMID 25461914, 31675489]; 3,3',5-triiodo-L-thyronine [PMID 33476690]; 3,4-dihydroxybenzaldehyde [PMID 17597607, 25582705]; 3-isobutyl-1-methyl-7H-xanthine [PMID 16997883, 26435214, 26739621, 26806094, 29535048, 33476690]; 4,4'-sulfonyldiphenol [PMID 30292839, 30951980].
TGFB1 is affected by 5-aza-2'-deoxycytidine [PMID 18320071, 19234609]; 5-azacytidine [PMID 22841775]; 5-fluorouracil [PMID 16557594, 16888818, 18344199, 34665902]; 7,9-dihydro-1H-purine-2,6,8(3H)-trione [PMID 27542954]; 8-Br-cAMP [PMID 16997883]; 9-cis-retinoic acid [PMID 16192631]; AICA ribonucleotide [PMID 27688165]; AM-251 [PMID 27936102]; Aluminum [PMID 32437896]; Ammothamnine [PMID 33241020]; Anagrelide [PMID 15682418]; Arsenic [PMID 19962721, 24019935, 25304211, 31775542, 33047385]; Arsenic Trioxide [PMID 12859871, 19236751, 19379560, 20723295, 23210436, 23542815 and 8 more]; Carbaprostacyclin [PMID 27936102]; Carbon [PMID 26880698]; Cinobufagin [PMID 35447139]; Dasatinib [PMID 31652400]; Delta(9)-tetrahydrocannabinol [PMID 11779138, 26733986, 32049991]; Dictamnine [PMID 34861243]; F2-isoprostane [PMID 16127424]; GW 9662 [PMID 34153405]; Gamabufogenin [PMID 33010222]; Glucose [PMID 8877289, 11050244, 16572112, 17199790, 17611328, 18682491 and 15 more]; Glyphosate [PMID 28711546, 37047296]; Gold [PMID 28433809].
TGFB1 is affected by Honokiol [PMID 21147091, 21265825, 32032644]; Icaritin [PMID 34153405]; Isoangustone A [PMID 21367880]; L-ascorbic acid [PMID 17639512]; LY 364947 [PMID 24727557, 35142421]; LY-2157299 [PMID 35122773, 35366062]; LY294002 [PMID 17082237, 21131394, 24727557, 26054450, 30365941, 30609689]; Lactic Acid [PMID 30851411]; Lasiocarpine [PMID 30465738]; Methanandamide [PMID 11779138]; Mitotane [PMID 23254310]; N-[2-(4-bromocinnamylamino)ethyl]isoquinoline-5-sulfonamide [PMID 11576339, 16361081, 22853924]; N-acetyl-1,4-benzoquinone imine [PMID 28286204]; N-acetyl-L-cysteine [PMID 16757516, 21131394, 23325087, 26138014, 30317545, 30543783 and 1 more]; N-benzyloxycarbonyl-L-leucyl-L-leucyl-L-leucinal [PMID 27345520, 35654123]; N-oleoyldopamine [PMID 27936102]; N-palmitoyl dopamine [PMID 27936102]; Niacin [PMID 16916501, 19337903]; Nicotinic acid [PMID 16916501, 19337903]; Ophiopogonin D [PMID 32818624]; Polystyrenes [PMID 26585375]; Resveratrol [PMID 20578705, 20637737, 20651248, 22493042, 23090186, 23146760 and 10 more]; Ro 31-8220 [PMID 16757516]; Rosiglitazone [PMID 16611854, 17639046, 18953895, 33476690]; Rosmarinic Acid [PMID 33476690].
TGFB1 is affected by S-Adenosyl-L-methionine [PMID 15983038]; S3I-201 [PMID 31336132]; SB 203580 [PMID 11591817, 21303922, 21712382, 25358858, 26054450, 28694203 and 1 more]; SB-202190 [PMID 21303922, 31285260]; SR 144528 [PMID 11779138]; Salinomycin [PMID 26896736, 30273566]; Sinomenine [PMID 37436133]; Sulfates [PMID 25395096]; Tanshinone I [PMID 32097614]; Thyroxine [PMID 31336132]; Tiron [PMID 22915474]; Trolox [PMID 16757516]; Tubeimoside II [PMID 33412154]; U0126 [PMID 21406171, 21613822]; Verapamil [PMID 34217686]; Vitamin D metabolite [PMID 33309619]; Y-27632 [PMID 30682444]; Zinc deficiency [PMID 16979875]; acetaldehyde [PMID 15130784, 16025520, 17650227, 18234639]; acetylsalicylic acid [PMID 12566377, 15928584]; aconitic acid [PMID 38282657]; acteoside [PMID 17634406]; actinomycin D [PMID 9145908, 16365456]; adenosine [PMID 34070360]; all-trans-retinoic acid [PMID 9649124, 12969142, 17098229, 17196394, 21274875, 24374174 and 1 more].
TGFB1 is affected by allantoin [PMID 32382552]; alpha-naphthoflavone [PMID 27519288]; aluminium oxide [PMID 19464052]; alvocidib [PMID 31652400]; amlodipine [PMID 12937228, 21337027]; amphotericin B [PMID 17911647]; anagrelide [PMID 15682418]; andrographolide [PMID 21134392]; anthra[1,9-cd]pyrazol-6(2H)-one [PMID 16365456, 21613822, 25358858]; antimycin A [PMID 33512557]; aristolochic acid A [PMID 31048001, 37084829]; aristolochic acids [PMID 20696222]; arsenite(3-) [PMID 25257954]; asbestos [PMID 11394717, 22076105, 22398240]; aucubin [PMID 35961541]; azathioprine [PMID 22623647]; azoxystrobin [PMID 33512557]; baicalein [PMID 30201452]; benazepril [PMID 11798627, 11867951, 16191423, 18390891, 19018797]; benzene [PMID 33064461]; benzo[a]pyrene [PMID 15034205, 20064835, 21839799, 22610609, 32234424, 33245929 and 2 more]; betulinic acid [PMID 28578903]; bezafibrate [PMID 19429239]; bis(2-chloroethyl) sulfide [PMID 15286001, 17266442]; bis(2-ethylhexyl) phthalate [PMID 31163220].
TGFB1 is affected by bisphenol A [PMID 20219716, 21826169, 24809654, 25128825, 27025157, 30903817 and 5 more]; bleomycin A2 [PMID 14609568, 16314464, 17177178, 17434272, 19080365, 19112509 and 15 more]; boric acid [PMID 27206737]; bosentan [PMID 22796455]; bucladesine [PMID 11576339, 16430859]; busulfan [PMID 22286157]; butyric acid [PMID 17928716]; cadmium atom [PMID 31614173, 32917723, 33359024, 34416349, 36200916, 36602393 and 1 more]; cadmium dichloride [PMID 23503628, 26138014, 27375191, 28342888]; cadmium selenide [PMID 22342292]; calcium dichloride [PMID 25824407]; canertinib [PMID 31652400]; cannabidiol [PMID 31801206, 32049991, 34740670]; cantharidin [PMID 31652400]; capsaicin [PMID 18533110]; carfilzomib [PMID 31652400]; carteolol [PMID 37120125]; carvedilol [PMID 11688356, 12227681, 15921778, 16310260, 19692266]; celastrol [PMID 29789558]; cetrorelix [PMID 21062912]; chlorothalonil [PMID 31652400]; chlorpyrifos [PMID 15178118, 30978295, 32424629]; chromium atom [PMID 8968517, 21437242]; ciglitazone [PMID 18162602, 27936102]; cinnamaldehyde [PMID 28258635].
TGFB1 is affected by ciprofloxacin [PMID 18337667, 19371339]; cisatracurium [PMID 33617803]; cisplatin [PMID 30871063]; clofibrate [PMID 12573136]; cobalt atom [PMID 8968517]; cobalt dichloride [PMID 17034590, 26800359]; colforsin daropate hydrochloride [PMID 11779138]; colistin [PMID 35378205]; copper(II) sulfate [PMID 19549813, 33744278]; cordycepin [PMID 34070360]; cortisol [PMID 33476690]; coumarin [PMID 32578917]; crocidolite asbestos [PMID 11250057, 17975199, 26678224, 29553831]; curcumin [PMID 8940178]; cycloheximide [PMID 9145908, 21303922, 31652400]; cyclosporin A [PMID 12227681, 12352326, 16980036, 18342291, 21354196, 24462674 and 3 more]; decabromodiphenyl ether [PMID 31675489]; deguelin [PMID 22986522, 33512557]; delphinidin [PMID 30365941]; dexamethasone [PMID 16430859, 16997883, 17502159, 19853017, 23210436, 26435214 and 5 more]; diazinon [PMID 30978295, 36114367]; dibenziodolium [PMID 23325087]; dibutyl phthalate [PMID 30218697]; dicrotophos [PMID 28302478]; dimethylarsinic acid [PMID 23192986].
TGFB1 is affected by dioscin [PMID 35481609]; dioxygen [PMID 18635243, 21531777, 25450231, 32371398, 35123992]; dipyridamole [PMID 11576339]; disodium cromoglycate [PMID 35007524]; disodium selenite [PMID 16757516]; disulfiram [PMID 31652400]; domperidone [PMID 10568223]; dorsomorphin [PMID 37308028]; doxorubicin [PMID 18606404, 26701723]; ebselen [PMID 16757516, 21131394]; ellagic acid [PMID 12002526]; emetine [PMID 31652400]; erlotinib hydrochloride [PMID 21613822]; ethanol [PMID 11344824, 15147944, 15963989, 21172400, 22413959, 22446813 and 7 more]; ethylparaben [PMID 37690743]; fenofibrate [PMID 19593819, 32613381]; fentin hydroxide [PMID 31652400]; ferbam [PMID 31652400]; flubendazole [PMID 30075109]; fluoranthene [PMID 18434080]; fluorene [PMID 32856796]; fluoride salt [PMID 19962721]; folic acid [PMID 29380373]; formaldehyde [PMID 22138297, 23649840]; fragrance [PMID 24768652].
TGFB1 is affected by fullerene [PMID 22342292]; fulvestrant [PMID 18511507, 20145137, 25128825]; gadodiamide [PMID 19404939, 20938346]; gadolinium atom [PMID 34878122]; gadolinium trichloride [PMID 19404939]; genistein [PMID 20816778]; graphene oxide [PMID 33219560, 33219585]; guggulsterone [PMID 35123992]; heptachlor [PMID 30719927]; hexachlorobenzene [PMID 19182106, 21787832, 25093615, 27519288, 29277037]; hexadecanoic acid [PMID 30625377, 37271273]; hyaluronic acid [PMID 31285260]; hydrogen peroxide [PMID 12573136, 15147944, 16284289, 23159718, 24762191, 32980322 and 1 more]; imiquimod [PMID 34740670]; ionomycin [PMID 18434080]; isoprenaline [PMID 11821714]; isorhamnetin [PMID 27151496]; isovitexin 8-C-beta-glucoside [PMID 30609689, 32382552]; ivermectin [PMID 32959892]; kaempferol [PMID 37308028]; ketamine [PMID 28331066]; lactacystin [PMID 18344023]; lamivudine [PMID 15309715]; leukotriene D4 [PMID 15947480]; lipid [PMID 24065615].
TGFB1 is affected by lipopolysaccharide [PMID 8968517, 11344824, 11737050, 14644621, 19118600, 21147091 and 16 more]; lithocholic acid; losartan [PMID 11369837, 12937228, 16191423, 17330452, 32947957]; lovastatin [PMID 22129737]; luteolin [PMID 37308028]; masitinib [PMID 35007524]; mebendazole [PMID 30075109]; melamine [PMID 22915474]; melatonin [PMID 9649124]; mercury diacetate [PMID 31652400]; mercury dichloride [PMID 31652400]; methotrexate [PMID 17400583, 24065615]; methyl methanesulfonate [PMID 23649840]; methylarsonic acid [PMID 23192986]; methylarsonous acid [PMID 18448484, 22108045]; methylisothiazolinone [PMID 29110394]; methylmercury compound [PMID 22129749]; methylxanthine [PMID 11779138]; mitomycin C [PMID 16585851]; myclobutanil [PMID 25461557]; nemorubicin [PMID 31652400]; neurokinin-1 receptor antagonist [PMID 28647476]; nickel atom [PMID 24768652, 25583101]; nickel dichloride [PMID 30055191]; nickel sulfate [PMID 15347381, 16100012, 18832182, 35499276].
TGFB1 is affected by niclosamide [PMID 28318631, 36870549]; obeticholic acid [PMID 27939613]; ochratoxin A [PMID 23358140, 28710020, 30876885, 32617660, 33543323, 34676619]; oleic acid [PMID 32918399]; olodaterol [PMID 22796455]; oridonin [PMID 30243739]; orlistat [PMID 33476690]; osthole [PMID 23603464]; ouabain [PMID 28795476]; oxalic acid [PMID 24145091]; ozone [PMID 9820643, 29791759]; p-cresol sulfate [PMID 23325087]; palbociclib [PMID 22869556]; paracetamol [PMID 11826401, 22230336, 27761495, 28286204, 29067470, 29441826 and 1 more]; paraoxon [PMID 30978295]; paraquat [PMID 15728566, 15820443, 16182431, 16324872, 19639047, 19969051 and 34 more]; parathion [PMID 30978295]; perfluorooctane-1-sulfonic acid [PMID 32790152]; perfluorooctanoic acid [PMID 32790152]; phenylarsine oxide [PMID 31652400]; phenylephrine [PMID 10406839, 11821714]; phenylmercury acetate [PMID 31652400]; phloroglucinol [PMID 26054450]; phorbol 13-acetate 12-myristate [PMID 16979875, 18434080, 25128825, 30218697]; pioglitazone [PMID 32613381].
TGFB1 is affected by pirinixic acid [PMID 12573136, 19429239]; platycodin D [PMID 23603464]; poly(I:C) [PMID 34740670]; poly(amido amine) [PMID 27193728]; poly(ethylene imine) [PMID 28433809]; poly(methyl methacrylate) macromolecule [PMID 34245821]; potassium chromate [PMID 22714537]; prednisolone [PMID 11728950]; prednisone [PMID 12722970]; probenecid [PMID 23325087]; probucol [PMID 22129737]; progesterone [PMID 16403803, 20130130]; pyrrolidine dithiocarbamate [PMID 36722465]; quartz [PMID 35499148]; quercetin [PMID 7780149, 8157359, 12580099, 15573758, 17086741, 17639512 and 7 more]; raloxifene hydrochloride [PMID 31583774, 32947957]; ramipril [PMID 12352326]; rolipram [PMID 37020384]; salvianolic acid B [PMID 33290806]; saroglitazar [PMID 32613381]; silicon dioxide [PMID 14975940, 19337903, 19778233, 21414392, 23640035, 29113749 and 11 more]; silver molecular entity [PMID 29703973]; simvastatin [PMID 15298857, 15677772]; sirolimus [PMID 12417722]; sodium arsenite [PMID 17003472, 18448484, 19349368, 20371363, 21134390, 21911445 and 13 more].
TGFB1 is affected by sodium chloride [PMID 26800359]; sodium stibogluconate [PMID 17911647]; sodium tungstate [PMID 26164860]; sorafenib [PMID 21360571, 32918399]; stattic [PMID 25740948]; succimer [PMID 26378955]; sulindac [PMID 11496082]; superoxide [PMID 19268487]; tacrolimus hydrate [PMID 9422427, 12352326, 12472797, 16549154, 16980036, 17085464 and 3 more]; tamoxifen [PMID 8653321, 17098229, 20145137]; taurine [PMID 19337903]; teprenone [PMID 37307957]; tert-butyl hydroperoxide [PMID 15147944, 15336504, 15963989]; tetraphene [PMID 23396138]; thalidomide [PMID 16288038]; theophylline [PMID 16430859]; thimerosal [PMID 24942245]; thioacetamide [PMID 30625377]; thiram [PMID 31652400]; thymoquinone [PMID 27688165]; titanium atom [PMID 8968517]; titanium dioxide [PMID 22342292, 25406100]; tolfenamic acid [PMID 31381904]; torkinib [PMID 31652400]; trans-methylferulate [PMID 30543783].
TGFB1 is affected by triamcinolone acetonide [PMID 15728566]; tributylstannane [PMID 36319700]; trichostatin A [PMID 16365456, 25280005]; triclosan [PMID 34681664]; troglitazone [PMID 17056281, 17199790, 17611328, 18162602, 19429239]; urethane [PMID 28818685]; ursolic acid [PMID 21539908]; valproic acid [PMID 10689198, 19101580]; valsartan [PMID 15619341, 16928621, 17680535, 18390891]; vemurafenib [PMID 27169980]; vinorelbine [PMID 31652400]; zinc pyrithione [PMID 31652400]; ziram [PMID 31652400]; zoledronic acid [PMID 28871336].
TGFB1 is in a complex with ESRRA; SP1.